# BMPR1B
Type: protein
Organism: Homo sapiens
Identifier: O00238
Protein name: Bone morphogenetic protein receptor type-1B

Targets:
BMPR1B up-regulates SMAD1 (indirect). PMID 10564272
BMPR1B up-regulates SMAD5 (indirect). PMID 10564272
BMPR1B is a component of BMPR1A/1B/2 (complex). PMID 7791754
BMPR1B up-regulates SMAD1 by phosphorylation at Ser465, Ser463, Ser462. PMID 19620713, PMID 9335504
BMPR1B up-regulates the activity of SMAD1 by phosphorylation. PMID 19620713
BMPR1B up-regulates SMAD1/5/8 (protein family) by phosphorylation. PMID 9335504
BMPR1B up-regulates SMAD5 by phosphorylation. PMID 19620713
BMPR1B up-regulates the activity of SMAD5 by phosphorylation. PMID 19620713
BMPR1B up-regulates the activity of SMAD9 by phosphorylation. PMID 19620713
BMPR1B up-regulates SMAD9 by phosphorylation. PMID 19620713
BMPR1B up-regulates the activity of STAMBP by phosphorylation at Ser48, Ser245, Ser243, Ser247, Ser2. PMID 11483516